# SETX (senataxin)

Organism: Homo sapiens
Source: CollecTRI2
Regulator class: candidate transcription cofactor
Content: signed links from curated resources and from text mining of abstracts (ExTRI2); counts in brackets are statements of an increase or a decrease

Activated targets (2):
- FGF8 (fibroblast growth factor 8): ExTRI2; PMID 21576111
- ATR (ATR checkpoint kinase): ExTRI2; PMID 27462424

Repressed targets (4):
- AFP (alpha fetoprotein): ExTRI2 (1 up, 1 down); PMID 23941260
- IGHD (immunoglobulin heavy constant delta): ExTRI2; PMID 36542058
- KRT1 (keratin 1): ExTRI2; PMID 35235452
- ZNF750 (zinc finger protein 750): ExTRI2; PMID 35235452

Targets with no sign in the literature, given a positive sign by the database's default rules (1):
- KEAP1 (kelch like ECH associated protein 1): ExTRI2; PMID 34526504
